Bletilla striata polysaccharide induces autophagy through PI3K/AKT signaling pathway to promote the survival of cross-boundary flap in rats
Bletilla striata polysaccharide induces autophagy through PI3K/AKT signaling pathway to promote the survival of cross-boundary flap in rats. Qin Yue, et al. Front Pharmacol. 2025;16(NA). PMC11931138, F14

BSP induces autophagy to promote angiogenesis and inhibite oxidative stress by PI3K/AKT signaling pathway

Automatic matches of the figure's words to Homo sapiens gene names (unchecked): IBSP, PIK3C3, AKT1, AKT2, AKT3, CDH5, NOS3, ENO4, VEGFA, VEGFB, VEGFC, VEGFD, PGF, MMP9, MAP1LC3A
